Ppp2r3d (MGI:MGI:1335093)
Organism: Mus musculus
Type: Gene Ontology causal activity model

Annotated activities:
- Ppp2r3d has calcium-dependent protein serine/threonine phosphatase activity [PMID 27998980]
- Ppp2r3d has chromatin binding [PMID 15522233]
- Ppp2r3d acts causally upstream of or within negative regulation of cell population proliferation [PMID 9927208]
- Ppp2r3d acts causally upstream of or within negative regulation of G1/S transition of mitotic cell cycle [PMID 9927208]
- Ppp2r3d acts causally upstream of or within protein dephosphorylation (input PR:000049834; output PR:000049838) [PMID 27998980]
- Ppp2r3d acts causally upstream of or within protein dephosphorylation [PMID 9927208]
- Ppp2r3d has protein binding; input Ppp2r1a [PMID 18715506]
- Ppp2r3d has protein phosphatase regulator activity [PMID 9927208]
Other statements:
- Ppp2r3d (part of protein phosphatase type 2A complex) [PMID 27998980]